Curated chemical-gene interactions, Comparative Toxicogenomics Database
Organism: Mus musculus

Interactions in context:
- [the compound co-treated with Lipopolysaccharides] results in increased secretion of TNF protein (PMID 17328244)

Compound: Fenoprofen (MeSH D005279)
